Pathway figure: Comparative transcriptomics in three Methylophilaceae species uncover different strategies for environmental adaptation
Paper: Comparative transcriptomics in three Methylophilaceae species uncover different strategies for environmental adaptation. Alexey Vorobev, et al. PeerJ. 2013;1:e115. PMC3728764, F3

Caption: As the role of MCC remains unknown, dashed lines indicate potential scenarios for its intermediates originating from central metabolic pathways or from external sources. Modules common to all three organisms indicated in red. Modules not shared by all three organisms are shown in black. See for details. MDH, methanol dehydrogenase; MADH, methylamine dehydrogenase; NMGP, N-methylglutamate pathway; H4MPT, tetrahydromethanopterin-linked pathway for formaldehyde oxidation; RuMP, ribolemonophosphate pathway; FDH1,2, formate dehydrogenase enzymes; GndA,B, 6-phosphagluconate dehydrogenase enzymes; MCC, methylcitric acid cycle.
